EGFR1 signaling pathway
Gallus gallus pathway, WikiPathways WP752
This pathway was inferred from Homo sapiens pathway WP437(r21600)] with a 77% conversion rate.
Classified as: epidermal growth factor/neuregulin signaling pathway

The androgen receptor is a member of the nuclear receptor family of ligand activated transcription factors. These receptors bind to steroid hormones, thyroid hormone, retinoids and vitamin D among others, dimerize and bind to DNA. Its ligands include testosterone, dehydroepiandrosterone and androstenedione. Stimulation of the receptor activates the SMAD signaling module.

Source: http://www.netpath.org/pathways?path_id=NetPath_4

NetPath 4; cellmap:4 - EGFR1 Signaling Pathway.This cancer signaling pathway is available at Cancer Cell Map (http://cancer.cellmap.org) and NetPath (http://www.netpath.org) and is part of a collaborative project between the Computational Biology Center at Memorial Sloan-Kettering Cancer Center (http://cbio.mskcc.org), PandeyLab at Johns Hopkins University (http://pandeylab.igm.jhmi.edu) and Institute of Bioinformatics (http://www.ibioinformatics.org).  If you use this pathway, you must cite the Cancer Cell Map and NetPath websites until the pathway is published.

http://cancer.cellmap.org; http://www.netpath.org

Steps of the pathway (the order is not curated; it follows the arrows of the diagram):
1. MA -- EGFR
2. PLCG1 -- EGFR
3. CAV2 leads to NCK1
4. CAV2 leads to RASA1
5. DOK2 leads to RASA1
6. HTT leads to HIP1
7. HRAS leads to RAF1
8. RAF1 leads to RAF1 (dashed line)
9. SH3KBP1 leads to SH3GL2
10. SH3KBP1 -- ITCH
11. SH3KBP1 leads to DDEF1 (ASAP1)
12. CRK leads to SOS1
13. CBLB leads to EGFR
14. CBLB leads to PLCG1
15. EPN1 leads to EPS15L1
16. PTPN6 leads to RCJMB04_21j12 (CTNND1)
17. PTPN6 leads to PTPN6
18. TNK2 leads to CDC42
19. TNK2 leads to MCF2
20. GRB2 leads to MAP3K1
21. MAP3K1 leads to MAP2K1
22. MAP2K1 leads to MAP2K1
23. MAP2K1 leads to MAPK14
24. PTPN11 leads to PXN
25. GAB1 leads to GAB1 (dashed line)
26. GAB1 leads to PTPN11
27. STAT3 leads to PTK2B
28. RCJMB04_17i9 (STAT1) leads to STAT3
29. PIK3C2B leads to PTPN11
30. PIK3C2B leads to PIK3R1
31. STAT3 leads to NDUFA13
32. STAT3 leads to STAT3 (dashed line)
33. RCJMB04_17i9 (STAT1) leads to RCJMB04_17i9 (STAT1) (dashed line)
34. RCJMB04_17i9 (STAT1) leads to RCJMB04_17i9 (STAT1)
35. RIPK1 leads to MAP3K14
36. MAP3K3 leads to MAP3K3
37. STAT5A leads to STAT5A (dashed line)
38. PLD2 leads to STXBP1
39. MAP3K2 leads to MAP3K2 (dashed line)
40. PLD1 leads to STXBP1
41. MAPK7 leads to GJA1
42. MAPK7 leads to YWHAB
43. MAPK7 leads to PTPRR
44. PTPRR leads to MAPK7
45. CY leads to STAT3
46. CY leads to NU
47. D leads to DUSP1
48. DUSP1 leads to DUSP1 (dashed line)
49. MAP2K7 leads to MAPK8
50. MAPK1 (MAPK3) leads to CASP9
51. MAPK3 -- GAB1
52. MAPK3 leads to MAPK14
53. AKT1 -- RCJMB04_17i9 (STAT1)
54. AKT1 leads to FOXO1A
55. MA leads to MAPK1 (MAPK3)
56. SMAD2 leads to SMAD2 (dashed line)
57. SMAD3 leads to SMAD3 (dashed line)
58. RPS6KA3 leads to RPS6KA3 (dashed line)
59. APPL1 leads to RBBP7
60. APPL1 leads to APPL1 (dashed line)
61. APPL2 leads to MTA2
62. MA leads to ELK1
63. JUND leads to FOS
64. JUN -- JUND
65. JUN leads to SP1
66. KLF11 leads to SIN3A
67. TGIF1 leads to HDAC1
68. PM leads to EN
69. PM leads to CY
70. CY leads to PM
71. USP6NL (LOC423110) leads to RAB5A
72. RCJMB04_4o17 (RALBP1) leads to REPS1
73. RCJMB04_4o17 (RALBP1) leads to REPS2
74. RCJMB04_4o17 (RALBP1) leads to RALB
75. ARF4 leads to ARF4 (dashed line)
76. SPRY2 leads to PLSCR1
77. PLCG2 leads to PLCG2 (dashed line)
78. RCJMB04_5a10 (PRKCA) leads to RCJMB04_5a10 (PRKCA) (dashed line)
79. RCJMB04_5a10 (PRKCA) leads to PLD2
80. RCJMB04_5a10 (PRKCA) leads to PLD1
81. PRKCB leads to PEBP1
82. PRKCG leads to PEBP1
83. STAT2 leads to STAT2 (dashed line)
84. MAP3K4 leads to RAC1
85. MAP3K4 leads to CDC42
86. PM leads to NU
87. ELF3 leads to ELF3 (dashed line)
88. EEF1A1 leads to EEF1A1 (dashed line)
89. EEF1A1 leads to ZNF259 (ZPR1)
90. ZNF259 (ZPR1) leads to ZNF259 (ZPR1) (dashed line)
91. NU leads to CY
92. HAT1 leads to HIST3H3
93. MAP2K2 leads to MAP2K2

Also drawn, without a connecting line: PIK3R3; PIK3CA; PIK3CB; PIK3CD; PIK3CG

Gene products (161): EGF, RAF1, HRAS, NRAS, KRAS, SHOC2, PIK3R1, MAP3K2, GRB14, GRB2, GRB10, MAP3K3, SOS1, GRB7, PIK3R2, SHC1, PIK3R3, PIK3CA, PIK3CB, PIK3CD, PIK3CG, GAB1, GAB2, JAK1, STAT1, JAK2, STAT3, STAT5A, STAT2, MAP2K1, PRKCA, MAP3K1, PRKCZ, PRKD1, PRKCI, PRKCB, MAP2K2, MAP2K3, MAP2K5, MAP3K4, VAV3, VAV2, MAPK3, ELK4, MAPK8, PTPRR, GJA1, YWHAB, WNK1, EGFR, KRT7, KRT8, KRT17, KRT18, SNRPD2, EPPK1, PTPN12, PLSCR1, ERRFI1, DOK2, PITPNA, CBLB, PLD1, EPS15, EPS8, HTT, PIK3C2B, SH3BGRL, CSK, REPS2, RALBP1, RALB, REPS1, TNK2, ABI1, SOS2, DNM1, SH3GL3, CDC42, SPRY2, JUND, FOS, CEBPA, MYC, CEBPB, PEBP1, KLF11, SIN3A, TGIF1, HDAC1, SH3KBP1, SH3GL2, JUN, SP1, AKT1, PTPN5, SNCA, RPS6KA1, RPS6KA3, RPS6KA2, WASL, EEF1A1, APPL1, APPL2, MTA2, EPS15L1, HIP1, RFXANK, MAPK14, ETS1, RBBP7, ASAP1, STXBP1, CTNND1, PKN2, PAK1, SH2D3C, BCAR1, CASP9, RPS6KA5, SMAD2, SMAD3, ATF1, CREB1, FOXO1, PXN, ELF3, HAT1, CAMK2A, ITCH, MCF2, ZPR1, PLCG1, PLCG2, PTPN6, SRC, CBL, CRK, CRKL, NDUFA13, RAC1, PTK2B, CAV1, CAV2, NCK1, GIT1, RGS16, SOCS1, SOCS3, INPPL1B, RAB5A, LOC423110, ARF4, RIPK1, MAP3K14, RGL4, RASA1, PTK6, PRKAR1A, PTPN11, DUSP1

Diagram labels: Accession Number : NetPath 4; cellmap:4; Receptor; Ligand; Molecule in the pathway; Proteins in a complex interaction; Enzyme complex; (Protein-protein interaction); Reaction through unknown mechanisms/molecules; Autophosphorylation; Autodephosphorylation; Acetylation; Deacetylation; Glycosylation; Methylation; Demethylation; Palmitoylation; Phosphorylation; Dephosphorylation; Proteolytic cleavage; Sumoylation; Desumoylation; Ubiquitination; Deubiquitination; Activation; Inhibition; Recruitment; Control; Translocation; Cytoplasm; Extracellular; Endosome; Endoplasmic reticulum; Golgi apparatus; Mitochondrion; Nucleus; Plasma membrane
References:
- Hornberg JJ et al. (2005) Control of MAPK signalling: from complexity to what really matters. Oncogene. PMID 16007170